Relations of Homo sapiens SDHB in PathBank, through Pathway Commons
Pathway Commons derived these pairs by rule from the database's reactions. Any PMIDs belong to those reactions, and may not test the pair.

SDHB catalyses a step that follows the step catalysed by OXCT1 [PMID 6945861, 8682198, 8751852, 10964512, 11756565, 14249115 and 11 more].
SDHB catalyses a step that precedes the step catalysed by OXCT1 [PMID 6945861, 10964512, 11756565].